Relations of Homo sapiens KRT18P68 in Comparative Toxicogenomics Database, through Pathway Commons

KRT18P68 is affected by benzo[a]pyrene [PMID 26238291]; cylindrospermopsin [PMID 24921660].